# mmu-miR-344e-3p

Organism: Mus musculus
Source: miRTarBase
Content: experimentally tested microRNA to target interactions; genes are those of the organism named

Weak evidence from HITS-CLIP, PMID 19536157 (1):
- Erc1 (ELKS/RAB6-interacting/CAST family member 1)

Weak evidence from HITS-CLIP, PMID 21258322 (3):
Pfkl, Olr1, Anln

Weak evidence from HITS-CLIP, PMID 23142080 (14):
- Tex12 (testis expressed 12)
- Cd69 (CD69 antigen)
- Znrf1 (zinc and ring finger 1)
- Zwint (ZW10 interactor)
- Mex3b (mex3 RNA binding family member B)
- Ocrl (OCRL, inositol polyphosphate-5-phosphatase)
- Lrig2 (leucine-rich repeats and immunoglobulin-like domains 2)
- Sox11 (SRY (sex determining region Y)-box 11)
- Etv3 (ets variant 3)
- Rnf6 (ring finger protein (C3H2C3 type) 6)
- L3mbtl4 (L3MBTL4 histone methyl-lysine binding protein)
- Ints6 (integrator complex subunit 6)
- Slitrk2 (SLIT and NTRK-like family, member 2)
- Ceacam1 (CEA cell adhesion molecule 1)

Weak evidence from HITS-CLIP, PMID 23597149 (1):
Nf2

Weak evidence from HITS-CLIP, PMID 25083871 (127):
4921524J17Rik, Acbd5, Akna, Arhgap11a, Arl15, Atp2b2, Cacnb2, Calm1, Cbx3, Ccdc90b, Cops7b, Crebzf, Crp, Ctxn3, Cxxc5, Dimt1, Dlx3, Eif2s1, Elavl4, Ep300, Etfbkmt, Fam151b, Fbxl20, Fgf16, Folh1,
Fsd1l, Fzd1, Fzd5, Gm8369, Gpalpp1, Gpc6, Grhl3, Has2, Hexim1, Hopx, Hoxa11, Id2, Igfbp3, Ikzf5, Ism1, Jade1, Klf12, Larp1, Lin54, Lrrc71, Lrrtm2, Lzts3, Map1a, Mllt3, Mpped2,
Nadsyn1, Nck2, Nckap5l, Ndnf, Nfib, Nln, Nol7, Nsd3, Ntrk3, Nup42, Osbp, Pcdh20, Pcdhb17, Pcsk5, Pkib, Plau, Plaur, Plxnc1, Pm20d2, Pou4f2, Ppp4r2, Ppp6r1, Prrx1, Pten, Ranbp10,
Rasal2, Rassf5, Rbms3, Rccd1, Reep5, Ret, Rnf166, Rragb, Rufy2, Runx1t1, Senp3, Shh, Slc12a8, Slc35a1, Slc72a1, Slc7a11, Slc8a1, Smurf2, Snx27, Sort1, Sri, Strbp, Synpr, Syp, Tbx4,
Tcf21, Tcf7l2, Tead3, Tet2, Tfam, Timp3, Tmem100, Tmem161b, Trak2, Trpc7, Trps1, Ttc17, Ttc39b, Ugt2b35, Usp6nl, Wnt11, Wnt3, Wwtr1, Zbed6, Zc3hav1l, Zer1, Zfand5, Zfp148, Zfp384, Zfp518b,
Zfp644, Zmynd8
